GRWD1: innate immunity interactions
Curated in InnateDB. Organism: Homo sapiens.

GRK5 physically associates with GRWD1 (physical association). pull down, epithelial cell, breast adenocarcinoma cell line, PMID 22952844